FRAT2: pathway-derived functional interactions
Reactome functional interaction network. Organism: Homo sapiens.

- FRAT2 inhibits (-) [inhibition] AMER1, APC, AXIN1, CSNK1A1, CTNNB1.
- FRAT2 is functionally linked, without direction, to [same complex, same reaction, shared input] GSK3B.